MLL1/2-COMPASS
Signalling relations curated in SPIKE. Organism: Homo sapiens.
H3K4 methylase

Complex with members: KMT2A, KMT2D, WDR82, WDR5, RBBP5, HCFC1, HCFC2, ASH2L, DPY30, MEN1
Downstream: MLL1/2-COMPASS activates (+) H3 by methylation, acting on H3C7 [Simon 2009, PMID 19738629]
Downstream: MLL1/2-COMPASS activates (+) the regulation of H3K4-met by H3K4-unmet by methylation, acting on H3K4-unmet [Eissenberg 2010, PMID 19703438]